1,2,4-trichlorobenzene degradation

2 reactions in ModelSEED biochemistry, ordered through shared intermediates.

1. R06831 (rxn04646): NADH + O2 + H+ + Trichlorobenzene A => NAD + 3,4,6-Trichloro-cis-1,2-dihydroxycyclohexa-3,5-diene. EC 1.14.12.-
2. cis-1,2-dihydrobenzene-1,2-diol:NAD+ oxidoreductase (rxn04647): NAD + 3,4,6-Trichloro-cis-1,2-dihydroxycyclohexa-3,5-diene => NADH + H+ + 3,4,6-Trichlorocatechol. EC 1.3.1.19, 1.3.1.an

Classes: Chlorobenzene Degradation; Chloroaromatic Compound Degradation; Chlorinated Compound Degradation; Aromatic Compound Degradation; Degradation/Utilization/Assimilation